RAG1 (Homo sapiens): relations recorded in Comparative Toxicogenomics Database
Pathway Commons computed the links between genes from records about chemicals. Many just mean that two genes share a chemical or a treatment in the cited papers.

RAG1 has its expression controlled by NOG [PMID 27188386].
RAG1 is affected by 2-palmitoylglycerol [PMID 37199045]; 5-aza-2'-deoxycytidine [PMID 21856257]; AS1842856 [PMID 36326898]; Arsenic [PMID 31822296]; CGP 52608 [PMID 28238834]; acrylamide [PMID 32763439]; aflatoxin B1 [PMID 27153756]; benzo[a]pyrene [PMID 27901495]; bisphenol A [PMID 31601247]; calcitriol [PMID 16002434]; clothianidin [PMID 31626844]; dexamethasone [PMID 12782123, 21041162]; dorsomorphin [PMID 27188386]; folic acid [PMID 21867686]; perfluorohexanesulfonic acid [PMID 36326898]; perfluorononanoic acid [PMID 36326898]; perfluorooctane-1-sulfonic acid [PMID 36326898]; perfluorooctanoic acid [PMID 36326898]; silicon dioxide [PMID 25895662]; trichostatin A [PMID 24935251, 26272509]; valproic acid [PMID 23179753, 23527032, 24383497, 26272509, 27188386, 29154799].
RAG1 is in a complex with NFATC3; RORA.